Bamb_6386 - Burkholderia
Burkholderia, RegPrecise 3

Regulator family: GntR/MocR
Regulator type: Transcription factor
Genomes: Burkholderia cepacia AMMD (3 genes); Burkholderia phymatum STM815 (8 genes); Burkholderia glumae BGR1 (2 genes)
Most common sites: TCTTGGTACA-(14)-TCCTGGTGCT, CGATGGTGCA-(14)-TCTTGGGACT, CGATAGTACA-(14)-TCTTGGGTCT, CGATAGTACA-(14)-TCTTGGGCCT, CCCAGGTGCA-(14)-TTCCGGCGCG, CCATGGTACA-(14)-TTTCAGTGCT

Regulated gene orthologs, most conserved first:
- COG1917 (Uncharacterized conserved protein, contains double-stranded beta-helix domain): 3 of 3 genomes (Bamb_6385, Bphy_6988, bglu_2g19030)
- COG2128 (Uncharacterized conserved protein): 3 of 3 genomes (Bamb_6384, Bphy_6989, bglu_2g19040)
- PF01966 (Metal-dependent phosphohydrolase, HD subdomain): 2 of 3 genomes (Bamb_6387, Bphy_3551)
- COG1028 (Dehydrogenases with different specificities (related to short-chain alcohol dehydrogenases)): 1 of 3 genomes (Bphy_3550)
